Reaction: NADH + (11Z, 13E)-icosa-11,13-dienoate = neoabietadienal + NAD(+) + H2O
Not balanced or not checked.
Compounds:
- NADH (MNXM10; chebi:57945), C21H27N7O14P2, charge -2, SMILES NC(=O)C1=CN([C@@H]2O[C@H](COP(=O)([O-])OP(=O)([O-])OC[C@H]3O[C@@H](N4C=NC5=C4N=CN=C5N)[C@H](O)[C@@H]3O)[C@@H](O)[C@H]2O)C=CC1
- (11Z, 13E)-icosa-11,13-dienoate (MNXM30428; metacycM:CPD-9843), C20H35O2, charge -1, SMILES CCCCCC/C=C/C=C\CCCCCCCCCC(=O)[O-]
- neoabietadienal (MNXM165010; metacycM:CPD-8711), C20H30O, charge 0, SMILES CC(C)=C1C=C2CCC3[C@](C)(CCC[C@@]3(C)C=O)[C@H]2CC1
- NAD(+) (MNXM8; chebi:57540), C21H26N7O14P2, charge -1, SMILES NC(=O)C1=CC=C[N+]([C@@H]2O[C@H](COP(=O)([O-])OP(=O)([O-])OC[C@H]3O[C@@H](N4C=NC5=C4N=CN=C5N)[C@H](O)[C@@H]3O)[C@@H](O)[C@H]2O)=C1
- H2O (WATER; mnx:WATER), H2O, charge 0, SMILES [H]O[H]

The same reaction in each source database:
- ModelSEED: H2O + NAD + 4 H+ + neoabietadienal = NADH + (11Z,13E)-eicosadienoate

Names: aldehyde dehydrogenase [NAD(P)+]; ALDEHYDE-DEHYDROGENASE-NADORNOP+-RXN.c.metaexp.CPD-8711_CPD-9843_NAD_NADH; ALDH; aldehyde:NAD(P)+ oxidoreductase; aldehyde dehydrogenase [NAD(P)(+)]
EC numbers: 1.2.1.5 (aldehyde dehydrogenase [NAD(P)(+)])
Source identifiers: ModelSEED rxn36614
MetaNetX MNXR181924
